33 reactions in ModelSEED biochemistry, ordered through shared intermediates.

1. rxn00599 | succinyl-CoA:glycine C-succinyltransferase (decarboxylating) | Glycine + H+ + Succinyl-CoA <=> CoA + CO2 + 5-Aminolevulinate | EC 2.3.1.37
2. rxn00029 | 5-aminolevulinate hydro-lyase (adding 5-aminolevulinate and cyclizing; porphobilinogen-forming) | 2 5-Aminolevulinate => 2 H2O + H+ + Porphobilinogen | EC 4.2.1.24
3. rxn00060 | porphobilinogen:(4-[2-carboxyethyl]-3-[carboxymethyl]pyrrol-2-yl)methyltransferase (hydrolysing) | H2O + 4 Porphobilinogen => 4 NH3 + Hydroxymethylbilane | EC 2.5.1.61, 4.3.1.8
4. rxn02264 | Hydroxymethylbilane hydro-lyase(cyclizing) | Hydroxymethylbilane <=> H2O + UroporphyrinogenIII | EC 4.2.1.75
5. rxn02288 | Uroporphyrinogen-III carboxy-lyase | 4 H+ + UroporphyrinogenIII => 4 CO2 + CoproporphyrinogenIII | EC 4.1.1.37
6. rxn04704 | coproporphyrinogen-III:S-adenosyl-L-methionine oxidoreductase(decarboxylating) | 2 S-Adenosyl-L-methionine + CoproporphyrinogenIII <=> 2 CO2 + 2 L-Methionine + ProtoporphyrinogenIX + 2 5'-Deoxyadenosine | EC 1.3.98.3, 1.3.99.22
7. rxn26364 | protoporphyrinogen IX:menaquinone oxidoreductase | ProtoporphyrinogenIX + 3 Menaquinones <=> Protoporphyrin + 3 Menaquinols | EC 1.3.5.3
8. rxn02733 | Magnesium-protoporphyrin IX chelatase | H2O + ATP + Mg + Protoporphyrin <=> ADP + Phosphate + 3 H+ + Mg-protoporphyrin IX | EC 6.6.1.1
9. rxn02959 | S-adenosyl-L-methionine:magnesium-protoporphyrin-IX O-methyltransferase | S-Adenosyl-L-methionine + Mg-protoporphyrin IX <=> S-Adenosyl-homocysteine + Mg-Protoporphyrin IX 13-monomethyl ester | EC 2.1.1.11
10. rxn25160 | RXN-8797.c | H2O + NADPH + Mg-Protoporphyrin IX 13-monomethyl ester <=> NADP + 3 H+ + 13(1)-Hydroxy-Mg-protoporphyrin IX 13-monomethyl ester | EC 1.14.13.-
11. rxn25161 | RXN-8798.c | NADPH + 13(1)-Hydroxy-Mg-protoporphyrin IX 13-monomethyl ester => NADP + 3 H+ + 13(1)-Oxo-Mg-protoporphyrin IX 13-monomethyl ester | EC 1.14.13.-
12. rxn25162 | RXN-8799.c | NADPH + 13(1)-Oxo-Mg-protoporphyrin IX 13-monomethyl ester <=> NADP + 3 H+ + Divinylprotochlorophyllide | EC 1.14.13.-
13. rxn04159 | chlorophyllide-a:NADP+ oxidoreductase | NADPH + H+ + Divinyl chlorophyllide a <=> NADP + Chlorophyllide | EC 1.3.1.75
14. rxn15929 | 3-hydroxyethylchlorophyllide-a hydro-lyase (chlorophyllide-a-forming) | H2O + Chlorophyllide <=> 3-Hydroxyethylchlorophyllide a | EC 4.2.1.-, 4.2.1.165
15. rxn25148 | RXN-8786.c | 2 H+ + 3-Hydroxyethylchlorophyllide a <=> 2-desacetyl-2-hydroxyethyl bacteriochlorophyllide a,
16. rxn25149 | RXN-8787.c | 2-desacetyl-2-hydroxyethyl bacteriochlorophyllide a, <=> H+ + Bacteriochlorophyllide a
17. rxn25150 | RXN-8788.c | Geranylgeranyl diphosphate + Bacteriochlorophyllide a <=> PPi + geranylgeranyl-bacteriochlorophyll a | EC 2.5.1.133
18. rxn25152 | RXN-8789.c | NADPH + H+ + geranylgeranyl-bacteriochlorophyll a <=> NADP + dihydrogeranylgeranyl-bacteriochlorophyll a
19. rxn25153 | RXN-8790.c | NADPH + H+ + dihydrogeranylgeranyl-bacteriochlorophyll a <=> NADP + tetrahydrogeranylgeranyl-bacteriochlorophyll a
20. rxn25154 | RXN-8791.c | NADPH + H+ + tetrahydrogeranylgeranyl-bacteriochlorophyll a <=> NADP + Bacterio-chlorophyll a
21. rxn44224 | unnamed reaction | NADPH + H+ => NADP + Chlorophyllide | EC 1.3.1.75
22. rxn25155 | RXN-8792.c | H2O + ATP + H+ + Chlorophyllide <=> ADP + Phosphate + 3-Vinylbacteriochlorophyllide a
23. rxn25156 | RXN-8793.c | H2O + 3-Vinylbacteriochlorophyllide a <=> 2-desacetyl-2-hydroxyethyl bacteriochlorophyllide a,
24. rxn43914 | unnamed reaction | ADP + Phosphate + 2-desacetyl-2-hydroxyethyl bacteriochlorophyllide a, + 2 Oxidized-ferredoxins <=> H2O + ATP + H+ + 3-Hydroxyethylchlorophyllide a + 2 Reduced-ferredoxins
25. rxn41456 | unnamed reaction | NAD + 3-Hydroxyethylchlorophyllide a <=> NADH + H+ + 3-acetyl-3-devinylchlorophyllide a | EC 1.1.1.396
26. rxn45223 | unnamed reaction | 2 ADP + 2 Phosphate + Divinyl chlorophyllide a + 2 Oxidized-ferredoxins <=> 2 H2O + 2 ATP + Divinylprotochlorophyllide + 2 Reduced-ferredoxins
27. rxn40559 | unnamed reaction | S-Adenosyl-L-methionine + 13(1)-Hydroxy-Mg-protoporphyrin IX 13-monomethyl ester <=> L-Methionine + H+ + 5'-Deoxyadenosine + 13(1)-Oxo-Mg-protoporphyrin IX 13-monomethyl ester
28. rxn43329 | unnamed reaction | S-Adenosyl-L-methionine + 13(1)-Oxo-Mg-protoporphyrin IX 13-monomethyl ester <=> L-Methionine + H+ + 5'-Deoxyadenosine + Divinylprotochlorophyllide
29. rxn41329 | unnamed reaction | Chlorophyllide + 2 Oxidized-ferredoxins <=> 2 H+ + 2 Reduced-ferredoxins | EC 1.3.7.13
30. rxn43296 | unnamed reaction | ADP + Phosphate + Bacteriochlorophyllide a + 2 Oxidized-ferredoxins <=> H2O + ATP + 2 H+ + 2 Reduced-ferredoxins + 3-acetyl-3-devinylchlorophyllide a | EC 1.3.7.15
31. rxn43800 | unnamed reaction | ADP + Phosphate + 3-Vinylbacteriochlorophyllide a + 2 Oxidized-ferredoxins <=> H2O + ATP + H+ + Chlorophyllide + 2 Reduced-ferredoxins
32. rxn46757 | unnamed reaction | NAD + 2-desacetyl-2-hydroxyethyl bacteriochlorophyllide a, <=> NADH + Bacteriochlorophyllide a
33. rxn46959 | unnamed reaction | H2O + S-Adenosyl-L-methionine + Mg-Protoporphyrin IX 13-monomethyl ester <=> L-Methionine + H+ + 5'-Deoxyadenosine + 13(1)-Hydroxy-Mg-protoporphyrin IX 13-monomethyl ester

These steps belong to the MetaCyc pathway superpathway of bacteriochlorophyll a biosynthesis.
Classes: Chlorophyll a Biosynthesis; Chlorophyll Biosynthesis; Porphyrin Compound Biosynthesis; Cofactor, Prosthetic Group, Electron Carrier, and Vitamin Biosynthesis
Contains: 3,8-divinyl-chlorophyllide a biosynthesis II (anaerobic); bacteriochlorophyll a biosynthesis; tetrapyrrole biosynthesis II (from glycine)